A lipid-related gene of Macaca mulatta (LIPID MAPS Proteome Database).

This is Itpk1, inositol-tetrakisphosphate 1-kinase (Macaca mulatta).